RHEA:70723: sitosterol(out) = sitosterol(in)

Left side:
- sitosterol (outside): CHEBI:27693; formula C29H50O, charge 0; SMILES CC[C@H](CC[C@@H](C)[C@H]1CC[C@H]2[C@@H]3CC=C4C[C@@H](O)CC[C@]4(C)[C@H]3CC[C@]12C)C(C)C
Right side:
- sitosterol (inside): CHEBI:27693; formula C29H50O, charge 0; SMILES CC[C@H](CC[C@@H](C)[C@H]1CC[C@H]2[C@@H]3CC=C4C[C@@H](O)CC[C@]4(C)[C@H]3CC[C@]12C)C(C)C
Reaction SMILES (left to right): [H][C@@]12C/C=C3/C[C@@H](O)CC[C@]3(C)[C@@]1([H])CC[C@@]1(C)[C@@]2([H])CC[C@]1([H])[C@H](C)CC[C@@H](CC)C(C)C>>[H][C@@]12C/C=C3/C[C@@H](O)CC[C@]3(C)[C@@]1([H])CC[C@@]1(C)[C@@]2([H])CC[C@]1([H])[C@H](C)CC[C@@H](CC)C(C)C
Status: approved, transport across a membrane, chemically balanced.

Enzymes curated in Swiss-Prot (3 proteins, 3 organisms):
- Rattus norvegicus (Rat): Npc1l1, NPC1-like intracellular cholesterol transporter 1 (Q6T3U3; experimental; PMID:17135346)
- Homo sapiens (Human): NPC1L1, NPC1-like intracellular cholesterol transporter 1 (Q9UHC9; by similarity)
- Mus musculus (Mouse): Npc1l1, NPC1-like intracellular cholesterol transporter 1 (Q6T3U4; curator inference; PMID:15173162)

Literature: PMID:17135346
